Reaction: UDPglucuronate + 4-Hydroxyestrone <-> UDP + 4-Hydroxyestrone O-glucuronide (SABIO-RK)
MetaNetX Reaction: MNXR133102

Homo sapiens: glucuronosyltransferase (EC 2.4.1.17), UGT2B7 (P16662). Source: Glucuronidation of catechol estrogens by expressed human UDP-glucuronosyltransferases (UGTs) 1A1, 1A3, and 2B7 (PMID 9848110).
  - UDPglucuronate + 4-Hydroxyestrone => UDP + 4-Hydroxyestrone O-glucuronide; tissue liver; recombinant; pH 7.4, 37 °C; concentration(UDPglucuronate) 0.002 M, Vmax 1.957e-08 mol s^-1 g^-1, Km(4-Hydroxyestrone) 1.6e-05 M, concentration(4-Hydroxyestrone) 5e-08 to 0.0002 M
  - UDPglucuronate + 4-Hydroxyestrone => UDP + 4-Hydroxyestrone O-glucuronide; tissue liver; recombinant; pH 7.4, 37 °C; concentration(4-Hydroxyestrone) 5e-08 to 0.0002 M, Km(4-Hydroxyestrone) 1.2e-05 M, Vmax 2.2e-08 mol s^-1 g^-1, concentration(UDPglucuronate) 0.002 M
  - UDPglucuronate + 4-Hydroxyestrone => UDP + 4-Hydroxyestrone O-glucuronide; tissue liver; inhibited by Flunitrazepam; rate law Competitive inhibition; recombinant; pH 7.4, 37 °C; Ki(Flunitrazepam) 5.2e-05 M, concentration(Flunitrazepam) 0 to 0.0002 M
Homo sapiens: glucuronosyltransferase (EC 2.4.1.17), UGT1A1 (P22309). Source: Glucuronidation of catechol estrogens by expressed human UDP-glucuronosyltransferases (UGTs) 1A1, 1A3, and 2B7 (PMID 9848110).
  - UDPglucuronate + 4-Hydroxyestrone => UDP + 4-Hydroxyestrone O-glucuronide; tissue liver; recombinant; pH 7.4, 37 °C; Vmax 5e-10 mol s^-1 g^-1, concentration(UDPglucuronate) 0.002 M, concentration(4-Hydroxyestrone) 5e-08 to 0.0002 M, Km(4-Hydroxyestrone) 1.9e-05 M
  - UDPglucuronate + 4-Hydroxyestrone => UDP + 4-Hydroxyestrone O-glucuronide; tissue liver; recombinant; pH 7.4, 37 °C; Km(4-Hydroxyestrone) 2.7e-05 M, concentration(UDPglucuronate) 0.002 M, concentration(4-Hydroxyestrone) 5e-08 to 0.0002 M, Vmax 5.5e-10 mol s^-1 g^-1
Homo sapiens: glucuronosyltransferase (EC 2.4.1.17), UGT1A3 (P35503). Source: Glucuronidation of catechol estrogens by expressed human UDP-glucuronosyltransferases (UGTs) 1A1, 1A3, and 2B7 (PMID 9848110).
  - UDPglucuronate + 4-Hydroxyestrone => 4-Hydroxyestrone O-glucuronide + UDP; tissue liver; recombinant; pH 7.4, 37 °C; Vmax 5.167e-10 mol s^-1 g^-1, concentration(4-Hydroxyestrone) 5e-08 to 0.0002 M, Km(4-Hydroxyestrone) 5.3e-05 M, concentration(UDPglucuronate) 0.002 M
  - 4-Hydroxyestrone + UDPglucuronate => 4-Hydroxyestrone O-glucuronide + UDP; tissue liver; recombinant; pH 7.4, 37 °C; Km(4-Hydroxyestrone) 2.8e-05 M, concentration(4-Hydroxyestrone) 5e-08 to 0.0002 M, concentration(UDPglucuronate) 0.002 M, Vmax 3.667e-10 mol s^-1 g^-1